Relations of Homo sapiens SERPINB9 in Comparative Toxicogenomics Database, through Pathway Commons
This database curates links between chemicals and genes. Its gene-to-gene pairs are inferred by rule, often only because both genes are linked to the same chemical, so the cited papers may not show a direct effect.

SERPINB9 has its expression controlled by ESR1 [PMID 17237823]; FGF2 [PMID 37664457]; GSN [PMID 21041310]; IL1B [PMID 12177049]; NOG [PMID 27188386]; NR1I2 [PMID 21127053]; TGFB1 [PMID 30165855].
SERPINB9 has its state changed by ADIPOQ [PMID 14617632, 19081562]; AKR1C3 [PMID 14617632, 19010312, 20036328]; BMP15 [PMID 14617632, 22366471]; BMP2 [PMID 14617632, 23313114]; CGA [PMID 14617632, 19501113, 20378682, 22451503]; CGB3 [PMID 8263139, 14617632, 18191855, 19368227, 20130263, 22429990 and 2 more]; CGB5 [PMID 8263139, 14617632, 18191855, 19368227, 20130263, 22429990 and 2 more]; CGB8 [PMID 8263139, 14617632, 18191855, 19368227, 20130263, 22429990 and 2 more]; COMT [PMID 14617632, 15288375]; CYP19A1 [PMID 9435150, 14617632, 16024248, 16030167, 16054388, 16569475 and 4 more]; CYP1A1 [PMID 14617632, 31374317]; CYP2C19 [PMID 9714305, 14617632]; ESR1 [PMID 14617632, 16061840]; ESRRA [PMID 14617632, 20351196]; FGF8 [PMID 14617632]; FGF9 [PMID 14617632, 22798350]; FSHB [PMID 8263139, 14617632, 17028438, 18535249, 19081562, 19501113 and 12 more]; GDF9 [PMID 14617632, 22366471]; HSD17B1 [PMID 14617632, 16054388, 18855374]; HSD17B12 [PMID 14617632, 16166196, 17280614, 17641292]; HSD17B2 [PMID 14617632, 16054388]; HSD17B4 [PMID 14617632, 16054388]; HSD17B7 [PMID 14617632, 16054388]; IGF1 [PMID 14617632, 17656051, 19081562, 21239528, 21315524, 22798350 and 2 more]; IGF2 [PMID 14617632, 24055520].
SERPINB9 has its state changed by LHB [PMID 8263139, 14617632, 19394185, 23433069]; NAMPT [PMID 14617632, 23315983]; PRL [PMID 2943108, 12650681, 14617632]; SULT1E1 [PMID 14617632]; TGFB1 [PMID 14617632, 18635743]; TNF [PMID 14617632, 16030167].
SERPINB9 is affected by (-)-epigallocatechin 3-gallate [PMID 22079256]; 17beta-estradiol [PMID 10681578, 14617632, 17237823, 20660070, 30165855]; 2,4,6-tribromophenol [PMID 31675489]; 2,4-dibromophenyl 2,4,6-tribromophenyl ether [PMID 31675489]; 9-cis-retinoic acid [PMID 15982314]; Moxestrol [PMID 10681578, 12177049, 14617632]; N(alpha)-methyl-L-tryptophan [PMID 31054353]; S-(1,2-dichlorovinyl)-L-cysteine [PMID 35811015]; Silver [PMID 26014281]; T-2 toxin [PMID 34581912]; Zinc deficiency [PMID 18316168]; afimoxifene [PMID 14617632, 17237823]; aflatoxin B1 [PMID 30157460]; all-trans-4-oxoretinoic acid [PMID 15982314]; all-trans-retinoic acid [PMID 15982314, 21934132, 23724009, 33167477]; belinostat [PMID 26272509, 27188386]; benzo[a]pyrene [PMID 20106945, 21632981, 27901495, 32717239]; bis(2-ethylhexyl) phthalate [PMID 31163220]; bisphenol A [PMID 12075121, 30951980, 32028606]; bisphenol F [PMID 34186270]; calcitriol [PMID 16002434]; chromium(6+) [PMID 30690063]; cobalt dichloride [PMID 19320972, 24386269]; copper(II) sulfate [PMID 19549813]; cycloheximide [PMID 10681578].
SERPINB9 is affected by cyclosporin A [PMID 19770486, 20106945, 25562108]; cytarabine [PMID 21198554]; dicrotophos [PMID 28302478]; dorsomorphin [PMID 27188386]; endosulfan [PMID 26615145]; entinostat [PMID 26272509, 27188386]; ethanol [PMID 28986285]; fulvestrant [PMID 10681578, 17237823]; hydroquinone [PMID 31256213]; isotretinoin [PMID 15982314]; ivermectin [PMID 32959892]; lipopolysaccharide [PMID 12177049, 35811015]; mercury dibromide [PMID 26272509, 27188386]; methotrexate [PMID 24449571]; methyl methanesulfonate [PMID 23649840]; methylmercury chloride [PMID 23179753, 28001369]; nickel atom [PMID 24768652, 25583101]; nickel sulfate [PMID 22714537]; ozone [PMID 35430440]; p-chloromercuribenzoic acid [PMID 26272509, 27188386]; panobinostat [PMID 26272509, 27188386]; paracetamol [PMID 21420995, 22230336, 26690555]; phenylmercury acetate [PMID 26272509, 27188386]; phorbol 13-acetate 12-myristate [PMID 12177049]; potassium chromate [PMID 22079256, 22714537].
SERPINB9 is affected by progesterone [PMID 20660070]; quercetin [PMID 15309432]; raloxifene hydrochloride [PMID 17237823]; resorcinol [PMID 22623647]; rifampicin [PMID 21127053, 24552687]; silicon dioxide [PMID 25351596]; sodium arsenite [PMID 22714537]; sunitinib [PMID 31533062]; tamoxifen [PMID 10681578]; trichostatin A [PMID 24935251, 26272509, 27188386]; triclosan [PMID 30510588]; urethane [PMID 28818685]; valproic acid [PMID 17292431, 23179753, 24383497, 24935251, 25979313, 26272509 and 3 more]; vorinostat [PMID 26272509, 27188386].
SERPINB9 is in a complex with ESR1.